tRNA(Ala)(adenine(37)) deaminase
Rhea reaction RHEA:50968

Enzyme classification: EC 3.5.4.34, tRNA(Ala)(adenine(37)) deaminase
Equation: adenosine(37) in tRNA(Ala) + H2O + H(+) = inosine(37) in tRNA(Ala) + NH4(+)
Left side:
- adenosine(37) in tRNA(Ala): GENERIC:12855; reactive part AMP residue (CHEBI:74411, position 37)
- H2O [water]: CHEBI:15377; formula H2O, charge 0; SMILES O
- H(+) [hydron]: CHEBI:15378; formula H, charge 1; SMILES [H+]
Right side:
- inosine(37) in tRNA(Ala): GENERIC:12856; reactive part IMP residue (CHEBI:82852, position 37)
- NH4(+) [ammonium]: CHEBI:28938; formula H4N, charge 1; SMILES [NH4+]
Reaction SMILES (left to right): *O[C@H]1[C@@H](O)[C@H](N2C=NC3=C2N=CN=C3N)O[C@@H]1COP(*)(=O)[O-].[H]O[H].[H+]>>*O[C@H]1[C@@H](O)[C@H](N2C=NC3C(=O)N=CN=C32)O[C@@H]1COP(*)(=O)[O-].[H][N+]([H])([H])[H]
Status: approved, chemically balanced.
Gene Ontology function: GO:0043829 tRNA-specific adenosine-37 deaminase activity
Cross-references: KEGG R10231; MetaCyc RXN-13996

Enzymes curated in Swiss-Prot (10 proteins, 10 organisms):
- Arabidopsis thaliana (Mouse-ear cress): TAD1, tRNA-specific adenosine deaminase TAD1 (F4HU58; experimental; PMID:23355609)
- Drosophila melanogaster (Fruit fly): Adat1, tRNA-specific adenosine deaminase 1 (Q9V3R6; experimental; PMID:10629039)
- Homo sapiens (Human): ADAT1, tRNA-specific adenosine deaminase 1 (Q9BUB4; experimental; PMID:10430867)
- Mus musculus (Mouse): Adat1, tRNA-specific adenosine deaminase 1 (Q9JHI2; experimental; PMID:10675613)
- Saccharomyces cerevisiae (strain ATCC 204508 / S288c) (Baker's yeast): TAD1, tRNA-specific adenosine deaminase 1 (P53065; experimental; PMID:9707437)
- Dictyostelium discoideum (Social amoeba): adat1, tRNA-specific adenosine deaminase 1 (Q54XP3)
- Gallus gallus (Chicken): ADAT1, tRNA-specific adenosine deaminase 1 (Q5ZI16)
- Macaca fascicularis (Crab-eating macaque) (Cynomolgus monkey): ADAT1, tRNA-specific adenosine deaminase 1 (Q4R7N3)
- Schizosaccharomyces pombe (strain 972 / ATCC 24843) (Fission yeast): SPBC16A3.06, tRNA-specific adenosine deaminase 1 (O42912; curator inference)
- Xenopus tropicalis (Western clawed frog) (Silurana tropicalis): adat1, tRNA-specific adenosine deaminase 1 (Q28FE8)

Literature: PMID:10430867, PMID:9707437, PMID:10675613, PMID:10629039
